Organism: Neisseria gonorrhoeae (strain ATCC 700825 / FA 1090)

Sub-pathway: dUMP from dCTP (dUTP route)
Step 1 of 2: dCTP deaminase, gene dcd (NGO_0421), UniProt Q5F9H3, EC 3.5.4.13
  dCTP + H2O + H(+) = dUTP + NH4(+) [RHEA:22680]
  Function: Catalyzes the deamination of dCTP to dUTP.
  Evidence for the pathway: by sequence model
Step 2 of 2: Deoxyuridine 5'-triphosphate nucleotidohydrolase, gene dut (NGO_0459), UniProt Q5F9E0, EC 3.6.1.23
  dUTP + H2O = dUMP + diphosphate + H(+) [RHEA:10248]
  Cofactors: Mg(2+)
  Function: This enzyme is involved in nucleotide metabolism: it produces dUMP, the immediate precursor of thymidine nucleotides and it decreases the intracellular concentration of dUTP so that uracil cannot be incorporated into DNA.
  Evidence for the pathway: by sequence model

Pathway: dUMP biosynthesis (pyrimidine metabolism) in Neisseria gonorrhoeae (strain ATCC 700825 / FA 1090).
